Reaction: a proteinogenic amino acid + N-Terminal amino acid = Protein-With-N-Terminal-L-Amino-Acid + H2O
Not balanced or not checked.

The same reaction in each source database:
- ModelSEED: H2O + Protein-With-N-Terminal-L-Amino-Acid = N-Terminal amino acid + Amino-Acids-20

Names: clostridial aminopeptidase; aminopeptidase I
EC numbers: 3.4.11.13 (clostridial aminopeptidase); 3.4.11.22 (aminopeptidase I)
Source identifiers: ModelSEED rxn45043
MetaNetX MNXR186071
